A biochemical reaction

## Equation
Sucrose + Orthophosphate <=> D-Fructose + D-Glucose 1-phosphate

## Compounds
* Orthophosphate (C00009, H3PO4)
* D-Fructose (C00095, C6H12O6)
* D-Glucose 1-phosphate (C00103, C6H13O9P)

Name of this reaction: sucrose:phosphate alpha-D-glucosyltransferase
KEGG reaction R06034

## Enzymes
* sucrose phosphorylase (EC 2.4.1.7)

## Comment
* Same as: R00803
